Influence of Delayed Viral Production on Viral Dynamics in HIV-1 Infected Patients (CellML model)

Publication: PMID 9780612

This is the original unchecked version of the model imported from the previous CellML model repository, 24-Jan-2006.
The time course of HIV-1 infection and immunodeficiency that characterises AIDS typically displays three phases:
Following the initial infection with HIV-1, the viral load in the blood rapidly increases.
After a few weeks (or months) this initially high viral load stabilises at a lower level, and a long period of clinical latency ensues, during which the virus persists at a relatively stable level, and the CD4+ T-cell count falls.
Finally, the viral load rapidly increases and the T-cell count declines to a point where the immune system fails. Death usually occurs due to an infection that the immune system cannot destroy.
One of the challenges of AIDS research is to understand the events that occur during the long latency period. Disturbing this quasi-steady state with antiretroviral drugs has lead to an increased knowledge about the underlying mechanical processes. Mathematical models have been developed which consider free virus, cells susceptible to infection (target cells), and infected cells (see and below). Model simulations have produced parameter values for the decline in HIV-1 plasma levels in patients which have been treated with retroviral drugs. For example, the model by Perelson et al. (1996) suggested that the half-life of the free virus is 6 hours or less. This study, together with others has influenced strategies for treating HIV-1 with antiretroviral drugs.
In this current study by Mittler et al., Perelson et al.'s 6 hour estimate for the viral half-life is tested. The authors extend the Perelson et al. model to account for intracellular delays (the period between the infection of a cell and the production of new virus particles). They concluded that, with the information about the length of the intracellular delay, it is possible to estimate viral clearance rate and other viral dynamic parameters from clinical data sets.
The complete original paper reference is cited below:
Influence of Delayed Viral Production on Viral Dynamics in HIV-1 Infected Patients, John E. Mittler, Bernhard Sulzer, Avidan U. Neumann, and Alan S. Perelson, 1998, Mathematical Biosciences , 152, 143-163. PubMed ID: 9780612

Component T
  T = c * delta / (k * p)
Component I
  d(I)/dtime = k_ * T * E4 - delta * I
Component VI
  d(VI)/dtime = (1 - h) * p * I - c * VI
Component VNI
  d(VNI)/dtime = h * p * I - c * VNI
Component E1
  d(E1)/dtime = (VI - E1) / b_
Component E2
  d(E2)/dtime = (E1 - E2) / b_
Component E3
  d(E3)/dtime = (E2 - E3) / b_
Component E4
  d(E4)/dtime = (E3 - E4) / b_
Component Heavyside_function
  h = {0 if time < tau_p; otherwise 1}
Component kinetic_parameters
  values: c = 3 first order rate constant, delta = 0.5 first order rate constant, b = 0.125 day, m = 0.01 first order rate constant, n = 4
  b_ = b / (1 + m * b)
  k_ = k / (1 + m * b)^n